Pathway figure: Daylength Recognition Model of Photoperiodic Flowering
Paper: A Daylength Recognition Model of Photoperiodic Flowering. Xiaoying Wang, et al. Front Plant Sci. 2021;12:778515. PMC8638659, F1

Caption: Universality of photoperiod flowering signaling pathway in plant. (A) Photoreceptors receive the input signal, the photoperiod core network transmits the signal, and the florigen enacts the output signal. (B) Hourglass hypothesis. Timekeeping begins at night and stops after a period of darkness. This model requires exposure to light to turn the hourglass over and restart timing. Bünning’s hypothesis. Photoperiodic timekeeping depends on the circadian clock. For short-day plants, darkness is required during the photophile (light-requiring) phase; long-day plants demand light exposure in the skotophile (dark-requiring) phase.
